Possible Homo sapiens genes, matched automatically to the figure's text: OGT, GALE, GNE, MUC1, RENBP, EGFR, GC, NPL, COCH

Caption: Cancer cells are characterized by the “Warburg effect” wherein the cells use greatly increased levels of glucose (indicated by the black arrows throughout the diagram). One consequence of increased glucose utilization by cancer cells is increased production of UDP-GlcNAc, which promotes cancer progression by several complementary glycan-based mechanisms including (1) O-GlcNAc protein modification, (2) production of mucin-type O-glycans such as those that decorate MUC1, (3) activation of GNTs, which produce highly-branched N-glycans linked to cancer including through promotion of EGFR signaling, (4) sialic acid biosynthesis via ManNAc production and (not shown in this diagram) through epigenetic control of glycogene expression. In these cases, lower glucose uptake found naturally in normal cells or induced by nutrient deprivation in cancer cells is expected to reduce UDP-GlcNAc levels and attenuate these cancer-promoting mechanisms (as indicated schematically by the smaller blue arrows). Supplementation of nutrient-deprived cells with sialic acids (e.g., either Neu5Ac or Neu5Gc, bottom) can counteract the effects of nutrient deprivation and maintain the production of cancer-promoting glycans by several potential mechanisms indicated with the red arrows including (a) direct incorporation into cellular glycans, (b) catabolism to ManNAc, which can be re-used for sialic acid production (not shown) or conversion to GlcNAc. In turn, GlcNAc can (c) be salvaged by the HBP and used to replenish cellular supplies of UDP-GlcNAc or (d) be routed into a pathway that creates fructose-6-phosphate that can be used for energy production. Specific endpoints investigated in this report are highlighted in yellow (additional details on the relevant enzymes involved and supporting literature references are provided in the main text).
Paper: Harnessing cancer cell metabolism for theranostic applications using metabolic glycoengineering of sialic acid in breast cancer as a pioneering example. Haitham A. Badr, et al. Biomaterials. ;116:158-173. PMC5193387, Figure 4
Pathway figure: Harnessing cancer cell metabolism for theranostic applications using metabolic glycoengineering of sialic acid in breast cancer as a pioneering example
